Sphingolipid metabolism in an organism that the file does not name
Subsystem of OptFlux repository model iTT548, a genome-scale metabolic model of an organism that the file does not name. It holds 1 reaction and 1 gene.

- H2O + Digalactosylceramide → D-Galactose + D-Galactosylceramide in the cytoplasm. Digalactosylceramide galactohydrolase (EC 3.2.1.22), encoded by TT_P0072.